L-threonine degradation to methylglyoxal (PW002106)

Organism: Escherichia coli K-12 MG1655
Source: ECMDB

Reactions of these enzymes among the pathway's metabolites
1. L-Threonine + NAD => Hydrogen Ion + NADH + L-2-Amino-3-oxobutanoic acid; enzyme: L-threonine 3-dehydrogenase (tdh)
2. Aminoacetone + Oxygen + Water => Hydrogen peroxide + Ammonium + Pyruvaldehyde; enzyme: Primary amine oxidase (tynA)

Proteins
L-threonine 3-dehydrogenase (tdh, b3616, P07913); Primary amine oxidase (tynA, b1386, P46883)

Metabolites
Aminoacetone; Ammonium; Carbon dioxide; Copper; Hydrogen ion; Hydrogen peroxide; Iron; L-2-Amino-3-oxobutanoic acid; L-Threonine; NAD; NADH; Oxygen; Pyruvaldehyde; Water